POLR2F (polymerase (RNA) II (DNA directed) polypeptide F)
Signalling relations curated in SPIKE. Organism: Homo sapiens.

- Member of: RNA Polymerase II holoenzyme complex (unphosphoryl (complex); RNA Polymerase II holoenzyme complex (hypophosphor (complex); RNA Polymerase III Holoenzyme (complex); RNA polymerase II (complex)
- Interacts with: MED10 (Y2H) [PMID 17145710]; MED19 (Y2H) [PMID 17145710]; MED29 (Y2H) [PMID 17145710]; MED9 (Y2H) [PMID 17145710]; MED26 (Y2H) [PMID 17145710]